# BCL6-HDAC4 complex

Organism: Homo sapiens
Source: CORUM
Cell line: U2OS osteosarcoma-derived UTA-L cells
Purification: anti tag coimmunoprecipitation
Reference: PMID 11929873

Transcriptional repression by BCL6 is thought to be achieved in part by recruiting a repressor complex containing histone deacetylases.

Subunits (2):
- BCL6 (BCL6 transcription repressor): B-cell lymphoma 6 protein
- HDAC4 (histone deacetylase 4): Histone deacetylase 4

Functions: histone deacetylase activity; nucleus; DNA topological change; B cell differentiation; negative regulation of DNA-templated transcription; chromosome organization
